RHEA:74811: 2-(9Z-octadecenoyl)-sn-glycero-3-phosphocholine + hexadecanoyl-CoA = 1-hexadecanoyl-2-(9Z-octadecenoyl)-sn-glycero-3-phosphocholine + CoA

Left side:
- 2-(9Z-octadecenoyl)-sn-glycero-3-phosphocholine [2-oleoyl-sn-glycero-3-phosphocholine]: CHEBI:76071; formula C26H52NO7P, charge 0; SMILES CCCCCCCC/C=C\CCCCCCCC(=O)O[C@H](CO)COP(=O)([O-])OCC[N+](C)(C)C
- hexadecanoyl-CoA [palmitoyl-CoA(4−)]: CHEBI:57379; formula C37H62N7O17P3S, charge -4; SMILES CCCCCCCCCCCCCCCC(=O)SCCNC(=O)CCNC(=O)[C@H](O)C(C)(C)COP(=O)([O-])OP(=O)([O-])OC[C@H]1O[C@@H](n2cnc3c(N)ncnc32)[C@H](O)[C@@H]1OP(=O)([O-])[O-]
Right side:
- 1-hexadecanoyl-2-(9Z-octadecenoyl)-sn-glycero-3-phosphocholine: CHEBI:73001; formula C42H82NO8P, charge 0; SMILES CCCCCCCC/C=C\CCCCCCCC(=O)O[C@H](COC(=O)CCCCCCCCCCCCCCC)COP(=O)([O-])OCC[N+](C)(C)C
- CoA [coenzyme A(4−)]: CHEBI:57287; formula C21H32N7O16P3S, charge -4; SMILES CC(C)(COP(=O)([O-])OP(=O)([O-])OC[C@H]1O[C@@H](n2cnc3c(N)ncnc32)[C@H](O)[C@@H]1OP(=O)([O-])[O-])[C@@H](O)C(=O)NCCC(=O)NCCS
Reaction SMILES (left to right): CCCCCCCC/C=C\CCCCCCCC(=O)O[C@H](CO)COP(=O)([O-])OCC[N+](C)(C)C.CCCCCCCCCCCCCCCC(=O)SCCNC(=O)CCNC(=O)[C@H](O)C(C)(C)COP(=O)([O-])OP(=O)([O-])OC[C@H]1O[C@@H](N2C=NC3=C2N=CN=C3N)[C@H](O)[C@@H]1OP(=O)([O-])[O-]>>CCCCCCCC/C=C\CCCCCCCC(=O)O[C@H](COC(=O)CCCCCCCCCCCCCCC)COP(=O)([O-])OCC[N+](C)(C)C.CC(C)(COP(=O)([O-])OP(=O)([O-])OC[C@H]1O[C@@H](N2C=NC3=C2N=CN=C3N)[C@H](O)[C@@H]1OP(=O)([O-])[O-])[C@@H](O)C(=O)NCCC(=O)NCCS
Status: approved, chemically balanced.
Gene Ontology function: GO:0047190 2-acylglycerophosphocholine O-acyltransferase activity
Specific form of: a 2-acyl-sn-glycero-3-phosphocholine + an acyl-CoA = a 1,2-diacyl-sn-glycero-3-phosphocholine + CoA (RHEA:10332)

Enzymes curated in Swiss-Prot (4 proteins, 2 organisms):
- Homo sapiens (Human): LPCAT4, Lysophospholipid acyltransferase LPCAT4 (Q643R3; physiological direction left-to-right; experimental; PMID:41740885); LPGAT1, Acyl-CoA:lysophosphatidylglycerol acyltransferase 1 (Q92604; experimental; PMID:36049524)
- Mus musculus (Mouse): Lpcat4, Lysophospholipid acyltransferase LPCAT4 (Q6NVG1; physiological direction left-to-right; by similarity); Lpgat1, Acyl-CoA:lysophosphatidylglycerol acyltransferase 1 (Q91YX5; experimental; PMID:36049524)

Literature: PMID:41740885, PMID:36049524
